LY6G6D: pathway-derived functional interactions
Reactome functional interaction network. Organism: Homo sapiens.

- LY6G6D is acted on by [catalysis] GPLD1.